Organism: Homo sapiens

Regulation collected from pathway and interaction resources:
- ACSS2 (Acetyl-coenzyme A synthetase, cytoplasmic) induces transcription of [this gene product] [SIGNOR; PMID 28552616]
- FOXK1 (Forkhead box protein K1) represses transcription of [this gene product] [ExTRI, NTNU.Curated; PMID 17670796]
- SRF (Serum response factor) induces transcription of [this gene product] [ExTRI, NTNU.Curated; PMID 17670796]
- TFEB (Transcription factor EB) induces transcription of [this gene product] [SIGNOR; PMID 28552616]
- Binding partners, no direction known: [this gene product] [HINT, HPRD; PMID 22861813, 24599961, 8591035, 3136930]; NEU1 [HPRD, SPIKE; PMID 3102233, 3922758, 9501080, 16189514]

Intercellular roles and location: extracellular, intracellular, receptor, transmembrane

Target: CTSA
Identifier: P10619
Protein name: Lysosomal protective protein